# TLRs
Type: protein family
Organism: Homo sapiens
Identifier: SIGNOR-PF20
Members: TLR4, TLR3, TLR5, TLR2, TLR1, TLR10, TLR9, TLR8, TLR7, TLR6

Curated causal relations that act on it:
- PAMPs (stimulus) up-regulates TLRs (protein family) (indirect).
  Evidence (PMID 20404851; Homo sapiens): the discovery of Toll-like receptors (TLRs) in the mid-1990s showed that pathogen recognition by the innate immune system is instead actually specific, relying on germline-encoded pattern-recognition receptors (PRRs) that have evolved to detect components of foreign pathogens referred to as pathogen-associated molecular patterns (PAMPs)
- DAMPS (stimulus) up-regulates the activity of TLRs (protein family) by binding.
  Evidence (PMID 25644504; Homo sapiens): The innate immune system is present in almost all multicellular organisms and its activation occurs in response to pathogens or tissue injury via pattern-recognition receptors (PRRs) that recognize pathogen-associated molecular patterns (PAMPs) or danger-associated molecular patterns (DAMPs)
- TLRs (protein family: TLR4, TLR3, TLR5, TLR2, TLR1, TLR10, TLR9, TLR8, TLR7, TLR6) up-regulates the activity of TLRs (protein family) by binding.
  Evidence (PMID 24352680; Homo sapiens): Upon activation, tlrs hetero- or homodimerize inducing the recruitment of adaptor proteins via the cytoplasmic tir domain